Organism: Homo sapiens
Source: HGNC, mainclass

Members (11):
- ALKBH8, BCDIN3D, LCMT2, MEPCE, METTL15, RRP8, TGS1, TRMT1, TRMT1L, TRMT5, TRMT9B

Category: 7BS DNA/RNA methyltransferases